DK-CAI-1 (cpd32523) in ModelSEED biochemistry

formula C13H24O2, charge 0, mass 212.331; SMILES CCCCCCCCCC(=O)C(=O)CC; InChIKey DPYKXOIMVHNHBJ-UHFFFAOYSA-N

Synonyms: tridecane-3,4-dione

MetaCyc CPD-17489

Formed in:
- NADP + CAI-1 <=> NADPH + H+ + DK-CAI-1 (rxn46280)
Consumed in:
- NH3 + DK-CAI-1 => H2O + H+ + 3-aminotridec-2-en-4-one (rxn40521, EC 3.5.99.-)